iSynCJ816: Hydrogen production
Organism: Synechocystis sp. PCC 6803
1 reaction and 5 genes.
The model file names no subsystems; reactions are grouped by the subsystem or pathway that their identifiers have in BiGG, VMH, KEGG or MetaCyc, so a group may be only a fragment of its pathway.

- H+ + Nicotinamide adenine dinucleotide phosphate - reduced ⇌ Hydrogen + Nicotinamide adenine dinucleotide phosphate in the cytosol. Bidirectional [NiFe] Hydrogenase (EC 1.12.1.5, 1.12.1.3), encoded by hoxE [SGL_RS09760] and SGL_RS09755 and hoxU [SGL_RS09745] and SGL_RS09740 and SGL_RS09725.